AMP biosynthesis via de novo pathway in Shouchella clausii (strain KSM-K16) (Alkalihalobacillus clausii)

Class: Purine metabolism

Sub-pathway: AMP from IMP
Step 1 of 2: Adenylosuccinate synthetase, gene purA (ABC4100), UniProt Q5WAI0, EC 6.3.4.4
  IMP + L-aspartate + GTP = N(6)-(1,2-dicarboxyethyl)-AMP + GDP + phosphate + 2 H(+) [RHEA:15753]
  Cofactors: Mg(2+)
  Location: Cytoplasm
  Evidence for the pathway: by sequence model
